Kcnn2 (MGI:MGI:2153182)
Organism: Mus musculus
Type: Gene Ontology causal activity model

Annotated activities:
- B4YDY0 acts causally upstream of or within not monoatomic ion transport [direct assay: PMID 18624921]
- Kcnn2 acts causally upstream of or within monoatomic ion transport [direct assay: PMID 18624921]
- Kcnn2 has monoatomic ion channel activity [direct assay: PMID 18624921]
- B4YDY0 has not monoatomic ion channel activity [direct assay: PMID 18624921]
- Kcnn2 has small conductance calcium-activated potassium channel activity [sequence orthology: PMID 11557517]
Other statements:
- B4YDY0 (located in plasma membrane) [direct assay: PMID 18624921]
- Kcnn2 (located in dendritic spine (part of cerebellar cortex)) [direct assay: PMID 17347645]
- Kcnn2 (located in plasma membrane (part of cerebellar cortex)) [direct assay: PMID 17347645]
- Kcnn2 (located in smooth endoplasmic reticulum (part of cerebellar cortex)) [direct assay: PMID 17347645]